SLC28A2-AS1 (Homo sapiens): relations recorded in Comparative Toxicogenomics Database

SLC28A2-AS1 is affected by perfluorooctanoic acid [PMID 36326898].